Regulated entity: KCNN2
Type: protein
Organism: Homo sapiens
Identifier: Q9H2S1
Protein name: Small conductance calcium-activated potassium channel protein 2

Curated causal relations that act on it:
1. Naphtho[1,2-d]thiazol-2-amine (chemical) up-regulates the activity of KCNN2 by chemical activation.
  Evidence (PMID 18955585; Homo sapiens, HEK-293 cell): Here, we used the neuroprotectant riluzole as a template for the design of KCa2/3 channel activators that are potent enough for in vivo studies. Of a library of 41 benzothiazoles, we identified 2 compounds, anthra[2,1-d]thiazol-2-ylamine (SKA-20) and naphtho[1,2-d]thiazol-2-ylamine (SKA-31), which are 10 to 20 times more potent than riluzole and activate KCa2.1 with EC50 values of 430 nM and 2.9 μM, KCa2.2 with an EC50 value of 1.9 μM, KCa2.3 with EC50 values of 1.2 and 2.9 μM, and KCa3.1 with EC50 values of 115 and 260 nM.
2. Riluzole (chemical) up-regulates the activity of KCNN2 by chemical activation.
  Evidence (PMID 18955585; Homo sapiens, HEK-293 cell): Here, we used the neuroprotectant riluzole as a template for the design of KCa2/3 channel activators that are potent enough for in vivo studies. Of a library of 41 benzothiazoles, we identified 2 compounds, anthra[2,1-d]thiazol-2-ylamine (SKA-20) and naphtho[1,2-d]thiazol-2-ylamine (SKA-31), which are 10 to 20 times more potent than riluzole and activate KCa2.1 with EC50 values of 430 nM and 2.9 μM, KCa2.2 with an EC50 value of 1.9 μM, KCa2.3 with EC50 values of 1.2 and 2.9 μM, and KCa3.1 with EC50 values of 115 and 260 nM.
3. UBE3A (Ubiquitin-protein ligase E3A) up-regulates the activity of KCNN2 by ubiquitination.
  Evidence (PMID 26166566; Homo sapiens): UBE3A directly ubiquitinates SK2 in the C-terminal domain, which facilitates endocytosis.
4. PRKACA (cAMP-dependent protein kinase catalytic subunit alpha) down-regulates KCNN2 by phosphorylation at Ser569 (SRRRRSSsTAPPTSS), Ser567 (SSSRRRRsSSTAPPT), Ser568 (SSRRRRSsSTAPPTS), Ser464 (QAIHQLRsVKMEQRK).
  Evidence (PMID 16513649; Homo sapiens): Mutagenesis and mass spectrometry studies identified four pka phosphorylation sites: ser465 (minor site) and three amino acid residues ser568, ser569, and ser570 (major sites) within the carboxyl-terminal region. pka activation decreased sk2 surface localization